Reaction: L-proline + L-threonine + L-arginine = Arginyl-Prolyl-Threonine + 2 H2O
Mass and charge balanced.
Compounds:
- L-proline (MNXM114; chebi:60039), C5H9NO2, charge 0, SMILES O=C([O-])[C@@H]1CCC[NH2+]1
- L-threonine (MNXM142; chebi:57926), C4H9NO3, charge 0, SMILES C[C@@H](O)[C@H]([NH3+])C(=O)[O-]
- L-arginine (MNXM739527; chebi:32682), C6H15N4O2, charge 1, SMILES NC(=[NH2+])NCCC[C@H]([NH3+])C(=O)[O-]
- Arginyl-Prolyl-Threonine (MNXM744633; biggM:argprothr), C15H29N6O5, charge 1, SMILES C[C@@H](O)[C@@H](NC(=O)C1CCCN1C(=O)[C@H](N)CCCNC(N)=[NH2+])C(=O)O
- H2O (WATER; mnx:WATER), H2O, charge 0, SMILES [H]O[H]

The same reaction in each source database:
- BiGG: L-Arginine + L-Proline + L-Threonine = 2 H2O H2O + Arginyl-Prolyl-Threonine
- VMH: 2 Water + Arginyl-Prolyl-Threonine => L-threonine + L-arginine + L-proline

Names: Metabolism (Formation/Degradation) of ArgProThr

Source identifiers: BiGG ARGPROTHRr, VMH ARGPROTHRr
MetaNetX MNXR154741
